quinoxyfen
Mus musculus, Comparative Toxicogenomics Database, MeSH C470613

Interactions in context:
- [quinoxyfen co-treated with Dexamethasone co-treated with 1-Methyl-3-isobutylxanthine co-treated with INS1 protein] results in increased secretion of ADIPOQ protein (PMID 34323617)
- quinoxyfen inhibits the reaction [[Ascorbic Acid co-treated with beta-glycerophosphoric acid co-treated with Dexamethasone co-treated with INS protein] results in increased expression of BGLAP mRNA] (PMID 32473317)
- [quinoxyfen co-treated with Dexamethasone co-treated with 1-Methyl-3-isobutylxanthine co-treated with INS1 protein] results in increased expression of CIDEC mRNA (PMID 34323617)
- [quinoxyfen co-treated with Dexamethasone co-treated with 1-Methyl-3-isobutylxanthine co-treated with INS1 protein] results in increased expression of FABP4 mRNA (PMID 34323617)
- quinoxyfen inhibits the reaction [[Ascorbic Acid co-treated with beta-glycerophosphoric acid co-treated with Dexamethasone co-treated with INS protein] results in increased expression of SP7 mRNA] (PMID 32473317)
- [quinoxyfen co-treated with Dexamethasone co-treated with 1-Methyl-3-isobutylxanthine co-treated with INS1 protein] results in increased expression of PLIN1 mRNA (PMID 34323617)
- [quinoxyfen co-treated with Dexamethasone co-treated with 1-Methyl-3-isobutylxanthine co-treated with INS1 protein] results in increased expression of SDHA protein (PMID 34323617)

Effects on cell and tissue processes:
- quinoxyfen promotes the reaction [[[1-Methyl-3-isobutylxanthine co-treated with INS1 protein] affects cellular lipid metabolic process] which results in increased abundance of Lipids], in 3T3-L1 Cells (PMID 34323617)
- quinoxyfen promotes the reaction [[Ascorbic Acid co-treated with beta-glycerophosphoric acid co-treated with Dexamethasone co-treated with INS protein] results in increased fat cell differentiation], in Bone Marrow, Stromal Cells, Cells, Cultured (PMID 32473317)
- quinoxyfen promotes the reaction [[Dexamethasone co-treated with 1-Methyl-3-isobutylxanthine co-treated with INS protein] results in increased fat cell differentiation], in 3T3-L1 Cells (PMID 32473317)
- [quinoxyfen co-treated with Dexamethasone co-treated with 1-Methyl-3-isobutylxanthine co-treated with INS1 protein] results in increased mitochondrion organization, in 3T3-L1 Cells, Mitochondria (PMID 34323617)
- [[quinoxyfen co-treated with Dexamethasone co-treated with 1-Methyl-3-isobutylxanthine co-treated with INS1 protein] results in increased mitochondrion organization] which results in increased expression of SDHA protein, in 3T3-L1 Cells, Mitochondria (PMID 34323617)
